MNXR157112: Exchange of Sphingomyelin (D18:1/22:1)

Reaction: Sm (D18:1/22:1), Sphingomyelin [side 1] = Sm (D18:1/22:1), Sphingomyelin [side 2]
Mass and charge balanced. Transport between compartments.
Compounds:
- Sm (D18:1/22:1), Sphingomyelin (MNXM744897; biggM:sphmyln181221_hs), C45H90N2O6P, charge 1, SMILES CCCCCCCC/C=C/CCCCCCCCCCCC(=O)NC(COP(=O)(O)OCC[N+](C)(C)C)C(O)/C=C/CCCCCCCCCCCCC

The same reaction in each source database:
- BiGG EX_sphmyln181221_hs_e (Exchange of Sphingomyelin (D18:1/22:1)): Sm (D18:1/22:1), Sphingomyelin [model boundary] = Sm (D18:1/22:1), Sphingomyelin [extracellular]
- BiGG SPHMYLN181221_hs_SECt (Transport of Sphingomyelin (D18:1/22:1)): Sm (D18:1/22:1), Sphingomyelin [extracellular] = Sm (D18:1/22:1), Sphingomyelin [cytosol]
